Organism: Bos taurus

Pathways
De Novo Triacylglycerol Biosynthesis TG(i-24:0/i-24:0/a-17:0) (SMP0111838); De Novo Triacylglycerol Biosynthesis TG(i-24:0/i-24:0/i-12:0) (SMP0111839); De Novo Triacylglycerol Biosynthesis TG(i-24:0/i-24:0/i-13:0) (SMP0111840); De Novo Triacylglycerol Biosynthesis TG(i-24:0/i-24:0/i-14:0) (SMP0111841); De Novo Triacylglycerol Biosynthesis TG(i-24:0/i-24:0/i-15:0) (SMP0111842); De Novo Triacylglycerol Biosynthesis TG(i-24:0/i-24:0/i-16:0) (SMP0111843); De Novo Triacylglycerol Biosynthesis TG(i-24:0/i-24:0/i-17:0) (SMP0111844); De Novo Triacylglycerol Biosynthesis TG(i-24:0/i-24:0/i-18:0) (SMP0111845); De Novo Triacylglycerol Biosynthesis TG(i-24:0/i-24:0/i-24:0) (SMP0111846); Glycerophospholipid metabolism; Membrane lipid metabolism; Plasmalogen Synthesis (SMP0087264)

Protein: Dihydroxyacetone phosphate acyltransferase (gene GNPAT, UniProt A4IF87, BMDBP00212) (part 47 of 47)